Gsta1 (MGI:MGI:1095417)
GO-CAM causal activity model. Organism: Mus musculus.

Annotated activities:
- Gsta1 has glutathione transferase activity [PMID 11851347]
- Gsta1 acts causally upstream of or within glutathione metabolic process [PMID 11851347]
- Gsta1 acts causally upstream of or within response to bacterium [PMID 23012479]